Oxidation, Uroporphyrinogen leads to Inhibition, UROD
Key event relationship 865, AOP-Wiki
Upstream event: Oxidation, Uroporphyrinogen
Downstream event: Inhibition, UROD

Taxa (evidence): mouse (high), rats (high), human (high)
Life stages: All life stages, Adult (high), Juvenile (high)
Sex: Unspecific (high)

Part of:
- Aryl hydrocarbon receptor activation leading to uroporphyria (AOP 131)

Description:
One of the oxidation products of uroporphyrinogen is believed to be a competitive inhibitor of uroporphyrinogen decarboxylase (UROD). This inhibitor binds to the active site of UROD preventing the normal synthesis of heme, allowing uroporphyrinogen oxidation to dominate and increasing accumulation of hepatic porphyrins[1]. The formation of this inhibitor is increased by iron, a well-known oxidant, by activity of cytochrome P-4501A2, by alcohol excess and by estrogen therapy[2].
Phillips et al.[1] identified this inhibitor as being uroporphomethene using a murine model for porphyria; however, their interpretation of the mass spectroscopy results has been criticized as inaccurate[8], leaving the exact characterization of the UROD inhibitor unresolved.
A negative-feedback loop exists in which the end-product (heme) represses the enzyme ALA synthase 1 and prevents excess formation of heme. When UROD activity is low, the regulatory heme pool is potentially depleted, causing a repression of the negative feedback loop, thereby increasing levels of precursors and furthering the accumulation of porphyrins.

Weight of evidence:
The WOE for this KER is moderate.

Biological plausibility:
Reduced UROD enzyme activity, not protein levels, is characteristic of uroporphyria in humans and rats[3][4][5], indicating that disrupted decarboxylation is due to an enzyme inhibitor rather that a reduction in protein synthesis. Early reports confirmed the presence of a UROD inhibitor in porphyric animal models that was not present in animals resistant to chemical-porphyria under the same conditions[6][7]. The identity of this UROD inhibitor is not yet agreed upon, but there is a general consensus among the scientific community that it is an oxidation product of uroporphyrinogen or hydroxymethylbilane (the tetrapyrrole precursor of uroporphyrinogen)[2].

Empirical evidence:
Include consideration of temporal concordance here
Phillips et al.[1] identified uroporphomethene, a compound in which one bridge carbon in the uroporphyrinogen macrocycle is oxidized, as a potent UROD inhibitor derived from the liver of porphyric mice.

Uncertainties and inconsistencies:
The precise mechanism of UROD inhibition has yet to be identified. It could be a direct or indirect inhibition via an oxidized uroporphyrinogen generated by CYP1A2 or reactive oxygen species derived from iron overload, or other induced pathways.
The characterization of the inhibitor isolated by Phillips et al.[1] has been criticized by Danton and Lim[8]. Namely, they claim that the high-performance liquid chromatography/electrospray ionization tandem mass spectrometry results were interpreted incorrectly. They analyzed the fragmentation pattern themselves, and concluded that the compound is not a tetrapyrrole or an uroporphyrinogen or uroporphyrin related molecule, but rather a poly(ethylene glycol) structure. The expected chemical instability of the inhibitor – a partially oxidized porphyrinogens that bear unsubstituted methylene group(s) at the meso position –might play an important role in the difficulty to characterize it [9].
Porphodimethene inhibitor 16 (PI-16), a synthetic inhibitor of UROD, was developed based on its similarity to coproporphyrinogen, uroporphyrinogen, and the previously suggested endogenous inhibitor[9]. This molecule directly interacts with UROD to specifically and effectively inhibit its activity. PI-16 structural similarity to an oxidized uroporphyrinogen including the suggested endogenous inhibitor supports the hypothesis of an oxidized uroporphyrinogen as endogenous UROD inhibitor.

Quantitative understanding:
Is it known how much change in the first event is needed to impact the second? Are there known modulators of the response-response relationships? Are there models or extrapolation approaches that help describe those relationships?
This linkage has not been quantitatively characterized.

Feedback loops:
Induction of CYP1A2 increases its availability and consequently its ability to compete with UROD to oxidize uroporphyrinogen. At least one of these oxidation products is believed to be a competitive inhibitor of UROD. Therefore, UROD inhibition potentiates the oxidation of uroporphyrinogens by CYP1A2 to porphyrins leading to increased porphyrin accumulation and in turn UROD inhibition.

Taxonomic applicability:
A hepatically generated UROD inhibitor has been detected in porphyric mice[7] and rats[6], and humans with porphyria cutanea tarda[1]).

References:
- ↑ 1.0 1.1 1.2 1.3 Phillips, J. D., Bergonia, H. A., Reilly, C. A., Franklin, M. R., and Kushner, J. P. (2007) A porphomethene inhibitor of uroporphyrinogen decarboxylase causes porphyria cutanea tarda. Proc. Natl. Acad. Sci. U. S. A 104 (12), 5079-5084.
- ↑ 2.0 2.1 Caballes F.R., Sendi, H., and Bonkovsky, H. L. (2012). Hepatitis C, porphyria cutanea tarda and liver iron: an update. Liver Int. 32 (6), 880-893.
- ↑ Elder, G. H., and Sheppard, D. M. (1982) Immunoreactive uroporphyrinogen decarboxylase is unchanged in porphyria caused by TCDD and hexachlorobenzene. Biochem. Biophys. Res. Commun. 109 (1), 113-120.
- ↑ Elder, G. H., Urquhart, A. J., De Salamanca, R. E., Munoz, J. J., and Bonkovsky, H. L. (1985) Immunoreactive uroporphyrinogen decarboxylase in the liver in porphyria cutanea tarda. Lancet 2 (8449), 229-233.
- ↑ Mylchreest, E., and Charbonneau, M. (1997) Studies on the mechanism of uroporphyrinogen decarboxylase inhibition in hexachlorobenzene-induced porphyria in the female rat. Toxicol. Appl. Pharmacol. 145 (1), 23-33.
- ↑ 6.0 6.1 Rios de Molina, M. C., Wainstok de, C. R., and San Martin de Viale LC (1980). Investigations on the presence of porphyrinogen carboxy-lyase inhibitor in the liver of rats intoxicated with hexachlorobenzene. Int. J Biochem. 12 (5-6), 1027-1032.
- ↑ 7.0 7.1 Smith, A. G., and Francis, J. E. (1987). Chemically-induced formation of an inhibitor of hepatic uroporphyrinogen decarboxylase in inbred mice with iron overload. Biochem. J 246 (1), 221-226.
- ↑ Danton, M., and Lim, C. K. (2007). Porphomethene inhibitor of uroporphyrinogen decarboxylase: analysis by high-performance liquid chromatography/electrospray ionization tandem mass spectrometry. Biomed. Chromatogr. 21 (7), 661-663
- Yip, K. W., Zhang, Z., Sakemura-Nakatsugawa, N., Huang, J. W., Vu, N. M., Chiang, Y. K., To, T. (2014). A porphodimethene chemical inhibitor of uroporphyrinogen decarboxylase. PloS one, 9 (2), e89889.